EC 2.3.2.14: D-alanine gamma-glutamyltransferase

Class: Transferases (EC 2.-.-.-) > Acyltransferases (EC 2.3.-.-) > Aminoacyltransferases (EC 2.3.2.-)
Reaction catalysed:
- D-alanine + L-glutamine = gamma-L-glutamyl-D-alanine + NH4(+)
Rhea reactions: D-alanine + L-glutamine = gamma-L-glutamyl-D-alanine + NH4(+) (RHEA:23556)
Comments:
- D-phenylalanine and D-2-aminobutyrate can also act as acceptors, more slowly.
- Also catalyzes some of the reactions of EC 2.3.2.2.
